Lymphatic morphogenesis regulation enabled by plxnd1 Drer
GO-CAM causal activity model. Organism: Danio rerio.
Gene products: plxnd1

Activities:
1. activity of plxnd1 [PMID 36205097]
   is causally upstream of or within branching involved in lymph vessel morphogenesis [PMID 36205097]